Tetracenomycin B1 (cpd09130) in ModelSEED biochemistry

formula C20H14O6, charge 0, mass 350.0; SMILES COc1cc(O)c2c(c1)C(=O)c1cc3cc(O)cc(C)c3c(O)c1C2=O; InChIKey CXOLVKMMHKZPPM-UHFFFAOYSA-N

KEGG C12377

Formed in:
- H+ + Tetracenomycin B3 => CO2 + Tetracenomycin B1 (rxn04543)
Consumed in:
- Tetracenomycin B1 => Tetracenomycin B3 (rxn07147)